Cooperative mechanisms by which aflatoxin B1 (AFB1) and chronic hepatitis B virus (HBV) infection promote hepatocellular carcinoma (HCC) through p53 pathway disruption
Cooperation Between Aflatoxin-Induced p53 Aberrations and Hepatitis B Virus in Hepatocellular Carcinoma. Carolina Moreno-León, et al. J Xenobiot. 2025 Aug;15(4). PMC12387166, F2

Cooperative mechanisms by which aflatoxin B1 (AFB1) and chronic hepatitis B virus (HBV) infection promote hepatocellular carcinoma (HCC) through p53 pathway disruption. AFB1 is metabolically activated in the liver and induces the hotspot TP53 R249S mutation, resulting in p53 downregulation. This loss of p53 function contributes to cellular stress and pro-fibrotic signaling, leading to fibrosis. Independently, chronic HBV infection integrates into the host genome and expresses the HBx protein, which functionally suppresses p53 and activates oncogenic signaling pathways including PI3K/Akt, Wnt/β-catenin, Ras/MAPK, and NF-κB. These signals promote chronic inflammation and further impair apoptosis and cell cycle regulation. The combined effects converge on the disruption of the p53 axis and cellular survival pathways, facilitating the pathological progression from fibrosis to cirrhosis and ultimately HCC
